MNXR181373: alcohol dehydrogenase [NAD(P)+]

Reaction: NADP(+) (MNXM5) + (4S)-perillyl alcohol (MNXM731537) = decanal (MNXM7260) + NADPH (MNXM738702)
Not balanced or not checked.
EC numbers: 1.1.1.71 (alcohol dehydrogenase [NAD(P)(+)])

The same reaction in each source database:
- ModelSEED rxn36038 (alcohol dehydrogenase [NAD(P)+]; ALCOHOL-DEHYDROGENASE-NADP+-RXN.c.metaexp.CPD-261_CPD-8490_NADP_NADPH; alcohol dehydrogenase [NAD(P)]; alcohol:NAD(P)+ oxidoreductase; aldehyde reductase (NADPH/NADH); retinal reductase): NADP + 5 H+ + Perillyl alcohol = NADPH + Decanal
